ATP1B1 (Homo sapiens): relations recorded in PathBank
The pairs below are inferred automatically from reactions and complexes. Any citations are for those, not for the pair itself.

ATP1B1 catalyses a step that follows the step catalysed by SLC5A5 [PMID 1372904, 2430951, 2477373, 2490366, 2559024, 2838329 and 25 more].
ATP1B1 catalyses a step that precedes the step catalysed by SLC6A2 [PMID 2008212, 2430951, 2477373, 2559024, 2838329, 8798450 and 14 more]; SLC6A3 [PMID 2430951, 2477373, 2559024, 2838329, 8798450, 8833915 and 14 more]; SLC6A4 [PMID 2430951, 2477373, 2559024, 2838329, 7681602, 8798450 and 14 more].